Organism: Homo sapiens

Regulation collected from pathway and interaction resources:
1. CLCF1 (Cardiotrophin-like cytokine factor 1) activates [this gene product] [CellTalkDB, EMBRACE, Fantom5, HINT, HPMR, HPRD, Ramilowski2015, STRING, Wang, connectomeDB2020, iTALK; PMID 10966616, 16782820, 36930708]
2. CNTF (Ciliary neurotrophic factor) activates [this gene product] [HPMR, SIGNOR, SignaLink3, Wang; PMID 10966616, 11294841, 23331499]
3. PLAG1 (Zinc finger protein PLAG1) induces transcription of [this gene product] [ExTRI, TRRUST, DoRothEA confidence D; PMID 14712223]

Intercellular roles and location: cell surface, extracellular, intracellular, ligand, plasma membrane transmembrane, receptor, secreted, transmembrane
SignaLink pathways: JAK/STAT

Target: CRLF1
Identifier: O75462
Protein name: Cytokine receptor-like factor 1